MNXR165613: levansucrase

Reaction: [6)-beta-D-fructofuranosyl-(2->](n) alpha-D-glucopyranoside (MNXM1088844) + sucrose (MNXM1104180) = [6)-beta-D-fructofuranosyl-(2->](n+1) alpha-D-glucopyranoside (MNXM1088845) + D-glucose (MNXM1364061)
Not balanced or not checked.
EC numbers: 2.4.1.10 (levansucrase)

The same reaction in each source database:
- Rhea 13653: [6)-beta-D-fructofuranosyl-(2->](n) alpha-D-glucopyranoside + sucrose = [6)-beta-D-fructofuranosyl-(2->](n+1) alpha-D-glucopyranoside + D-glucose
